RHEA:63212: 5-amino-6-(D-ribitylamino)uracil + methylglyoxal = 5-(2-oxopropylideneamino)-6-(D-ribitylamino)uracil + H2O

Left side:
- 5-amino-6-(D-ribitylamino)uracil: CHEBI:15934; formula C9H16N4O6, charge 0; SMILES Nc1c(NC[C@H](O)[C@H](O)[C@H](O)CO)[nH]c(=O)[nH]c1=O
- methylglyoxal: CHEBI:17158; formula C3H4O2, charge 0; SMILES CC(=O)C=O
Right side:
- 5-(2-oxopropylideneamino)-6-(D-ribitylamino)uracil [5-(2-oxopropylideneamino)-6-D-ribitylaminouracil]: CHEBI:78398; formula C12H18N4O7, charge 0; SMILES CC(=O)/C=N/c1c(NC[C@H](O)[C@H](O)[C@H](O)CO)[nH]c(=O)[nH]c1=O
- H2O [water]: CHEBI:15377; formula H2O, charge 0; SMILES O
Reaction SMILES (left to right): NC1=C(NC[C@H](O)[C@H](O)[C@H](O)CO)NC(=O)NC1=O.[H]C(=O)C(C)=O>>CC(=O)/C=N/C1=C(NC[C@H](O)[C@H](O)[C@H](O)CO)NC(=O)NC1=O.[H]O[H]
Status: approved, chemically balanced.
Comment: This reaction can occur spontaneously.

Literature: PMID:24695216
